Caption: Biosynthesis of archaea membrane ether lipids. a Mevalonate pathway and archaeal lipid synthesis. b Inhibitory effect of the lovastatin on HMG-CoA reductase, the rate-limiting enzyme in the conversion of HMG-CoA to Mevalonate [, ]
Paper: Lovastatin as a supplement to mitigate rumen methanogenesis: an overview. Amaury Ábrego-Gacía, et al. J Anim Sci Biotechnol. 2021;12:123. PMC8675506, F1
Pathway figure: Lovastatin as a supplement to mitigate rumen methanogenesis: an overview
